# 2-Oxo-6-methylthiohexanoic acid
KEGG compound C17216
Also called: 6-(Methylthio)-2-oxo-hexanoic acid

Properties:
- Formula: C7H12O3S
- Exact mass: 176.0507
- Mol weight: 176.24

Reactions:
- 3-(3'-Methylthio)propylmalic acid + NAD+ <=> 2-Oxo-6-methylthiohexanoic acid + CO2 + NADH + H+ (R08625, EC 1.1.1.-)
- 2-Oxo-6-methylthiohexanoic acid + L-Amino acid <=> Dihomomethionine + 2-Oxo acid (R08626, EC 2.6.1.-)
- 2-Oxo-6-methylthiohexanoic acid + Acetyl-CoA + H2O <=> 2-(4'-Methylthio)butylmalic acid + CoA (R08627, EC 2.3.3.17)

Pathways:
- Glucosinolate biosynthesis (map00966)
- Biosynthesis of secondary metabolites (map01110)
- 2-Oxocarboxylic acid metabolism (map01210)

Classification:
- Lipids > FA  Fatty acyls > FA01 Fatty Acids and Conjugates > FA0106 Oxo fatty acids

Cross-references:
- PubChem: 96023624
- ChEBI: 80965
- KNApSAcK: C00007648
- J-GLOBAL: J2.805.986H
